Pathway figure: Implication of microglia in the development of Alzheimer's disease
Paper: Microglia in Alzheimer's Disease: Risk Factors and Inflammation. Atsuko Katsumoto, et al. Front Neurol. 2018;9:978. PMC6249341, F1
Automatic matches of the figure's words to Homo sapiens gene names (unchecked): APP, TREM2, CD33, TLR4, AR, NLRP3, APOE, IL1B

Caption: Implication of microglia in the development of Alzheimer's disease. (A) Several conditions are associated with an increased risk of developing AD. For example, variants in TREM2 ameliorate amyloid pathology in the early disease stage, but exacerbate pathology as the disease progresses. The TREM2-APOE pathway is responsible for switching from a homeostatic to a neurodegenerative microglial phenotype after phagocytosis of apoptotic neurons. Environmental factors also affect the microglial reaction to aggregated Aβ or phosphorylated tau. Head trauma also leads to a local increase in the levels of inflammatory mediators, which may stimulate Aβ generation and restrict phagocytic clearance. Likewise, microbiota influenced by diabetes or diet may regulate microglial phenotypes. (B) Aggregated Aβ or phosphorylated tau impairs synaptic functions, triggering the release of neurotoxic mediators from microglia. ATP, ADP, and adenosine activate NLRP3 inflammasomes, followed by the release of IL-1β. Similarly, glutamate released from gap junction hemichannels lead to massive neuronal damage. APP, amyloid precursor protein; PS, presenilin; ApoEε4, apolipoprotein Eε4; TREM2, triggering receptor expressed on myeloid cells 2; P2X(Y)R, purinergic receptor; A2ARs, adenosine A2A receptors; AR, adenosine receptor; DAMPs, damage-associated molecular patterns; NLRP3, NACHT, LRR, and PYD domains-containing protein 3; ASC, apoptosis-associated speck-like protein containing a caspase-recruitment domain.
